Triosephosphate Isomerase Deficiency
Source: PathBank, through Pathway Commons. Organism: Homo sapiens.
Pathway Commons derived these pairs by rule from the database's reactions. Any PMIDs belong to those reactions, and may not test the pair.

Network:
- ALDOA catalyses a step that precedes the step catalysed by ALDOB [PMID 2469152, 2649152]; FBP1 [PMID 2649152, 8387495]; GAPDH [PMID 183598, 2649152, 2793178, 3170585, 3355497, 6696436 and 5 more]; TPI1 [PMID 999838, 2649152, 3355497, 6434534, 6696436, 7717389 and 2 more].
- ALDOB catalyses a step that precedes the step catalysed by ALDOA [PMID 2649152]; FBP1 [PMID 2469152, 8387495]; GAPDH [PMID 183598, 2469152, 2793178, 3170585, 3355497, 6696436 and 7 more]; TPI1 [PMID 999838, 2469152, 2649152, 3355497, 6434534, 6696436 and 3 more].
- BPGM catalyses a step that precedes the step catalysed by GAPDH [PMID 10714828, 15949708, 17052986]; PANK1, PGAM2; PGAM1 [PMID 254224, 15949708, 17052986, 28245076, 28245077]; PGK1 [PMID 254224, 15949708, 17052986, 18463139, 21045285, 28245076 and 1 more].
- ENO1 catalyses a step that precedes the step catalysed by PCK1; PGAM2 [PMID 1369209, 2543188].
- FBP1 catalyses a step that precedes the step catalysed by GPI [PMID 819039, 7989588, 8387495, 9382095, 9678974, 11371164 and 1 more].
- G6PC1 catalyses a step that precedes the step catalysed by GPI, HK2, PGM1, SLC37A4.
- GALM catalyses a step that precedes the step catalysed by HK2.
- GAPDH catalyses a step that precedes the step catalysed by ALDOA [PMID 2649152, 3170585]; ALDOB [PMID 2469152, 3170585, 6765112, 10714828, 12626877]; BPGM [PMID 183598, 2793178, 3170585, 4555506, 5687724, 7144574 and 6 more]; LDHA; TPI1 [PMID 999838, 3170585].
- GPI catalyses a step that precedes the step catalysed by G6PC1; PGM1 [PMID 2241164, 4829444, 7902568, 7989588, 8530082, 11371164 and 4 more]; SLC37A4 [PMID 7989588, 9428641, 9758626, 11371164, 13538944, 18337460 and 2 more].
- HK2 catalyses a step that precedes the step catalysed by G6PC1; GPI [PMID 2241164, 8530082, 19064002]; PGM1 [PMID 1871135, 2177945, 2533352, 4829444, 7150652, 7902568 and 10 more]; SLC37A4 [PMID 1871135, 7150652, 8325892, 8786021, 9428641, 9493266 and 8 more].
- LDHA catalyses a step that precedes the step catalysed by GAPDH, MDH2, MPC1; PC [PMID 6548474, 9927705, 15987839].
- MDH2 catalyses a step that precedes the step catalysed by LDHA; PCK1 [PMID 2981716, 13438893, 20167786]; SLC25A11 [PMID 9933076, 14598172, 15565635].
- MPC1 catalyses a step that precedes the step catalysed by PC [PMID 4822737, 4826475, 9585002, 9597748, 10229653, 11945601 and 14 more].
- PANK1 catalyses a step that precedes the step catalysed by BPGM, GAPDH.
- PC catalyses a step that precedes the step catalysed by MDH2 [PMID 6548474, 9933076, 15565635]; PCK1.
- PCK1 catalyses a step that precedes the step catalysed by ENO1 [PMID 1369209, 2981716, 13438893]; MDH2.
- PGAM1 catalyses a step that precedes the step catalysed by BPGM [PMID 254224, 15949708, 17052986, 28245076, 28245077]; PANK1, PGAM2; PGK1 [PMID 254224, 2543188, 15949708, 17052986, 18463139, 28245076 and 1 more].
- PGAM2 catalyses a step that precedes the step catalysed by BPGM, PANK1, PGAM1; ENO1 [PMID 1369209, 2462567, 2543188, 2846554, 3208766, 3529090 and 6 more]; PGK1 [PMID 2543188, 18463139].
- PGK1 catalyses a step that precedes the step catalysed by BPGM [PMID 254224, 8440681, 15949708, 17052986, 18463139, 21045285 and 2 more]; GAPDH [PMID 3170585, 10714828, 18463139].
- PGM1 catalyses a step that precedes the step catalysed by G6PC1 [PMID 2533352, 8211187]; GPI [PMID 2241164, 4829444, 8530082, 19064002]; SLC37A4.
- TPI1 catalyses a step that precedes the step catalysed by ALDOA [PMID 999838, 2649152]; ALDOB [PMID 999838, 2469152]; GAPDH [PMID 999838, 3170585].
- Glyceric acid 1,3-biphosphate is consumed under control of BPGM, GAPDH.
- water is consumed under control of FBP1.
- hydron is consumed under control of LDHA, MDH2.
- ATP is consumed under control of PC.
- Each of NAD(+), NADH is consumed under control of GAPDH, LDHA, MDH2.
- beta-D-glucose is consumed under control of GALM, HK2.
- Each of keto-D-fructose 6-phosphate, beta-D-glucose 6-phosphate is consumed under control of GPI.
- Each of GTP, carbon dioxide, GDP is consumed under control of PCK1.
- D-glucopyranose 1-phosphate is consumed under control of G6PC1, PGM1.
- dihydroxyacetone phosphate is consumed under control of ALDOA, ALDOB, TPI1.
- keto-D-fructose 1,6-bisphosphate is consumed under control of ALDOA, FBP1; ALDOB [PMID 6765112, 12626877].
- 3-phosphoglyceric acid is consumed under control of BPGM, PANK1, PGAM1, PGAM2, PGK1.
- glyceraldehyde 3-phosphate is consumed under control of ALDOA, ALDOB, GAPDH, TPI1.
- hydrogencarbonate is consumed under control of PC [PMID 4826475, 6548474, 9585002, 9597748, 10229653, 12437512 and 4 more].
- 2,3-bisphospho-D-glyceric acid is consumed under control of BPGM, PGAM1.
- 2-phospho-D-glyceric acid is consumed under control of ENO1, PGAM2.
- alpha-D-glucose is consumed under control of GALM [PMID 12753898]; HK2 [PMID 1871135, 7150652, 8325892, 8786021, 9493266, 11780755 and 3 more].
- phosphoric acid is consumed under control of GAPDH.
- oxaloacetic acid is consumed under control of MDH2, PCK1.
- pyruvic acid is consumed under control of LDHA, PC.
- D-glucopyranose is consumed under control of G6PC1 [PMID 8384451, 11946414].
- D-glucopyranose 6-phosphate is consumed under control of G6PC1 [PMID 8211187]; GPI; PGM1 [PMID 2533352].
- (S)-lactic acid is consumed under control of LDHA.
- phosphoenolpyruvic acid is consumed under control of ENO1, PCK1.
- malic acid is consumed under control of MDH2.
- Glyceric acid 1,3-biphosphate is used to produce 2,3-bisphospho-D-glyceric acid, NAD(+), glyceraldehyde 3-phosphate, phosphoric acid.
- water is used to produce keto-D-fructose 6-phosphate, phosphate(3-).
- hydron is used to produce (S)-lactic acid, NAD(+), malic acid.
- Each of ATP, hydrogencarbonate is used to produce ADP, oxaloacetic acid, phosphate(3-).
- NAD(+) is used to produce Glyceric acid 1,3-biphosphate, NADH, hydron, oxaloacetic acid, pyruvic acid.
- beta-D-glucose is used to produce alpha-D-glucose, beta-D-glucose 6-phosphate.
- keto-D-fructose 6-phosphate is used to produce D-glucopyranose 6-phosphate, beta-D-glucose 6-phosphate.
- GTP is used to produce carbon dioxide, phosphoenolpyruvic acid; GDP [PMID 8774883, 11604548, 15780592, 17097148, 17604717, 18466115 and 2 more].
- D-glucopyranose 1-phosphate is used to produce D-glucopyranose, D-glucopyranose 6-phosphate.
- dihydroxyacetone phosphate is used to produce glyceraldehyde 3-phosphate, keto-D-fructose 1,6-bisphosphate.
- carbon dioxide is used to produce GTP, oxaloacetic acid.
- keto-D-fructose 1,6-bisphosphate is used to produce dihydroxyacetone phosphate, glyceraldehyde 3-phosphate, keto-D-fructose 6-phosphate, phosphate(3-).
- NADH is used to produce (S)-lactic acid, NAD(+), glyceraldehyde 3-phosphate, malic acid, phosphoric acid.
- 3-phosphoglyceric acid is used to produce 2,3-bisphospho-D-glyceric acid, 2-phospho-D-glyceric acid, Glyceric acid 1,3-biphosphate.
- glyceraldehyde 3-phosphate is used to produce Glyceric acid 1,3-biphosphate, NADH, dihydroxyacetone phosphate, keto-D-fructose 1,6-bisphosphate.
- GDP is used to produce GTP [PMID 9853756, 11752597, 17084085]; oxaloacetic acid.
- beta-D-glucose 6-phosphate is used to produce keto-D-fructose 6-phosphate.
- 2,3-bisphospho-D-glyceric acid is used to produce 3-phosphoglyceric acid, Glyceric acid 1,3-biphosphate.
- 2-phospho-D-glyceric acid is used to produce 3-phosphoglyceric acid, phosphoenolpyruvic acid.
- alpha-D-glucose is used to produce D-glucopyranose 6-phosphate, beta-D-glucose.
- phosphoric acid is used to produce Glyceric acid 1,3-biphosphate, NADH.
- oxaloacetic acid is used to produce GDP, NAD(+), carbon dioxide, malic acid, phosphoenolpyruvic acid.
- pyruvic acid is used to produce (S)-lactic acid, ADP, NAD(+), oxaloacetic acid, phosphate(3-).
- D-glucopyranose is used to produce D-glucopyranose 6-phosphate.
- D-glucopyranose 6-phosphate is used to produce D-glucopyranose, D-glucopyranose 1-phosphate, keto-D-fructose 6-phosphate.
- (S)-lactic acid is used to produce NADH, hydron, pyruvic acid.
- phosphoenolpyruvic acid is used to produce 2-phospho-D-glyceric acid, GTP, oxaloacetic acid.
- malic acid is used to produce NADH, hydron, oxaloacetic acid.
- ALDOA controls production of dihydroxyacetone phosphate, glyceraldehyde 3-phosphate, keto-D-fructose 1,6-bisphosphate.
- ALDOB controls production of dihydroxyacetone phosphate, glyceraldehyde 3-phosphate; keto-D-fructose 1,6-bisphosphate [PMID 6765112, 12626877].
- BPGM controls production of 2,3-bisphospho-D-glyceric acid, 3-phosphoglyceric acid, Glyceric acid 1,3-biphosphate.
- ENO1 controls production of 2-phospho-D-glyceric acid, phosphoenolpyruvic acid.
- FBP1 controls production of keto-D-fructose 6-phosphate, phosphate(3-).
- G6PC1 controls production of D-glucopyranose [PMID 8211187, 8407995, 9497333, 10078553, 11297555, 12370122 and 3 more]; D-glucopyranose 6-phosphate.
- GALM controls production of beta-D-glucose [PMID 12753898]; alpha-D-glucose.
- GAPDH controls production of Glyceric acid 1,3-biphosphate, NAD(+), NADH, glyceraldehyde 3-phosphate, phosphoric acid.
- GPI controls production of D-glucopyranose 6-phosphate, beta-D-glucose 6-phosphate, keto-D-fructose 6-phosphate.
- HK2 controls production of beta-D-glucose 6-phosphate; D-glucopyranose 6-phosphate [PMID 2177945, 21177945].
- LDHA controls production of (S)-lactic acid, NAD(+), NADH, hydron, pyruvic acid.
- MDH2 controls production of NAD(+), NADH, hydron, malic acid, oxaloacetic acid.
- Each of PANK1, PGK1 controls production of Glyceric acid 1,3-biphosphate.
- PC controls production of ADP, oxaloacetic acid, phosphate(3-).
- PCK1 controls production of GDP, GTP, carbon dioxide, oxaloacetic acid, phosphoenolpyruvic acid.
- PGAM1 controls production of 2,3-bisphospho-D-glyceric acid, 3-phosphoglyceric acid.
- PGAM2 controls production of 2-phospho-D-glyceric acid, 3-phosphoglyceric acid.
- PGM1 controls production of D-glucopyranose 1-phosphate; D-glucopyranose 6-phosphate [PMID 2533352].
- TPI1 controls production of dihydroxyacetone phosphate, glyceraldehyde 3-phosphate.
- Glyceric acid 1,3-biphosphate reacts with NADH.
- water reacts with keto-D-fructose 1,6-bisphosphate.
- hydron reacts with NADH, oxaloacetic acid, pyruvic acid.
- ATP reacts with hydrogencarbonate, pyruvic acid.
- NAD(+) reacts with (S)-lactic acid, glyceraldehyde 3-phosphate, malic acid, phosphoric acid.
- GTP reacts with oxaloacetic acid.
- dihydroxyacetone phosphate reacts with glyceraldehyde 3-phosphate.
- carbon dioxide reacts with GDP, phosphoenolpyruvic acid.
- NADH reacts with oxaloacetic acid, pyruvic acid.
- 3-phosphoglyceric acid reacts with phosphate(3-).
- glyceraldehyde 3-phosphate reacts with phosphoric acid.
- hydrogencarbonate reacts with pyruvic acid.
- GDP reacts with phosphoenolpyruvic acid.
- phosphate(3-) reacts with D-glucopyranose.
- MPC1 controls transport of the chemical pyruvic acid.
- SLC25A11 controls transport of the chemical 2-oxoglutaric acid, malic acid.
- SLC37A4 controls transport of the chemical D-glucopyranose 6-phosphate.

Genes (23): ALDOA, ALDOB, BPGM, ENO1, FBP1, G6PC1, GALM, GAPDH, GPI, HK2, LDHA, MDH2, MPC1, PANK1, PC, PCK1, PGAM1, PGAM2, PGK1, PGM1, SLC25A11, SLC37A4, TPI1
Small molecules (32): (S)-lactic acid; 2,3-bisphospho-D-glyceric acid; 2-oxoglutaric acid; 2-phospho-D-glyceric acid; 3-phosphoglyceric acid; ADP; ATP; D-glucopyranose; D-glucopyranose 1-phosphate; D-glucopyranose 6-phosphate; GDP; GTP; Glyceric acid 1,3-biphosphate; NAD(+); NADH; alpha-D-glucose; beta-D-glucose; beta-D-glucose 6-phosphate; carbon dioxide; dihydroxyacetone phosphate; glyceraldehyde 3-phosphate; hydrogencarbonate; hydron; keto-D-fructose 1,6-bisphosphate; keto-D-fructose 6-phosphate; malic acid; oxaloacetic acid; phosphate(3-); phosphoenolpyruvic acid; phosphoric acid; pyruvic acid; water